The integration of the p38 MAPK signaling pathway with Mef2-dependent recruitment of the Ash2L complex to muscle-specific promoters
p38 MAPK signaling regulates recruitment of Ash2L-containing methyltransferase complexes to specific genes during differentiation. Shravanti Rampalli, et al. Nat Struct Mol Biol. ;14(12):1150-1156. PMC4152845, F7

Model for the integration of the p38 MAPK signaling pathway with Mef2-dependent recruitment of the Ash2L complex to muscle-specific promoters. Before activation of p38, MyoD and E47 (MD/E) cooperate with Mef 2d dimers (homo- or heterodimers) to establish a transcriptionally poised promoter through recruitment of the acetyltransferase p300 and Pol II. This leads to acetylation of nucleosomes on histone H4 within the promoter. As differentiation proceeds, cell-cell contact activates the membrane-bound receptor Cdo, leading to p38 MAPK activation via the scaffold protein JLP and the MKK6 kinase. Once activated, p38 MAPK phosphorylates Mef 2d, leading to targeting of the Ash2L methyltransferase complex to muscle-specific promoters. The methyltransferase complex then establishes the epigenetic H3K4me3 mark required for abundant expression of developmentally regulated genes.

Automatic matches of the figure's words to Homo sapiens gene names (unchecked): MEF2D, OFCC1, MAPK14, MAPK12, MAP2K6, SPAG9, ASH2L, MAPK11, MAPK13, EP300
